BAIAP2L2 (Homo sapiens): relations recorded in Comparative Toxicogenomics Database
This database curates links between chemicals and genes. Its gene-to-gene pairs are inferred by rule, often only because both genes are linked to the same chemical, so the cited papers may not show a direct effect.

BAIAP2L2 has its expression controlled by INS [PMID 28628672].
BAIAP2L2 has its state changed by CXCL8 [PMID 25435355, 28238931]; HSPA1A [PMID 25435355, 31730894].
BAIAP2L2 is affected by 3-isobutyl-1-methyl-7H-xanthine [PMID 28628672]; 4,4'-sulfonyldiphenol [PMID 25912373]; FR900359 [PMID 37730182]; N(alpha)-methyl-L-tryptophan [PMID 31054353]; O-methyleugenol [PMID 32234424]; aflatoxin B1 [PMID 30157460]; all-trans-retinoic acid [PMID 23830798]; aristolochic acid A [PMID 33212167]; benzo[a]pyrene [PMID 25435355, 27901495]; bis(2-ethylhexyl) phthalate [PMID 31163220]; bisphenol A [PMID 28628672, 30903817]; caffeine [PMID 35688186]; calcitriol [PMID 16002434]; cisplatin [PMID 27392435]; cyclosporin A [PMID 25562108]; dexamethasone [PMID 28628672]; dicrotophos [PMID 28302478]; indometacin [PMID 28628672]; iron dichloride [PMID 35984750]; paracetamol [PMID 22230336, 26690555, 29067470, 30723492]; sunitinib [PMID 31533062]; urethane [PMID 28818685]; valproic acid [PMID 29154799].